MNXR132342: ceramidase

Reaction: sphing-4-enine (MNXM1364420) + H(+) (MNXM1) + eicosanoate (MNXM2976) = N-Eicosanoyl-D-sphingosine (MNXM727275) + H2O (WATER)
Mass and charge balanced.
EC numbers: 3.5.1.23 (ceramidase)

The same reaction in each source database:
- SABIO-RK 13800: H2O + N-Eicosanoyl-D-sphingosine = Arachidic acid + Sphingosine
